Pathway figure: Schematic figure illustrating the signaling pathway activation with high-tidal-volume mechanical ventilation and hyperoxia
Paper: Activation of Src-dependent Smad3 signaling mediates the neutrophilic inflammation and oxidative stress in hyperoxia-augmented ventilator-induced lung injury. Li-Fu Li, et al. Respir Res. 2015;16(1):112. PMC4574227, Fig. 7
Automatic matches of the figure's words to Homo sapiens gene names (unchecked): SMAD3, MMP9, SRC

Caption: Schematic figure illustrating the signaling pathway activation with high-tidal-volume mechanical ventilation and hyperoxia. Hyperoxia-induced augmentation of mechanical stretch-mediated cytokine production and lung injury were attenuated with Src-deficient mice and pharmacological inhibition of Smad3 activity by SIS. MIP-2 = macrophage inflammatory protein-2; MMP-9 = matrix metalloproteinase-9; SIS3 = specific inhibitor of Smad3; Src+/− = Src-deficient mice; VILI = ventilator-induced lung injury
